de novo tetrahydrobiopterin (BH4) biosynthesis (Dmel)
GO-CAM causal activity model. Organism: Drosophila melanogaster.
Gene products: Pu, Sptr, pr

Activities:
1. GTP cyclohydrolase I activity, enabled by Pu [direct assay: PMID 16966327]
   GTP(4-) => 7,8-dihydroneopterin 3'-triphosphate(4-) [PMID 16966327]
   occurs in: cytoplasm [PMID 7706401]
   part of: tetrahydrobiopterin biosynthetic process [PMID 3080426]
2. 6-pyruvoyltetrahydropterin synthase activity, enabled by pr [direct assay: PMID 2110003]
   7,8-dihydroneopterin 3'-triphosphate(4-) => (R)-dyspropterin [PMID 2110003]
   occurs in: cytoplasm [GO_REF:0000024]
   part of: tetrahydrobiopterin biosynthetic process [GO_REF:0000024]
3. sepiapterin reductase (NADP+) activity, enabled by Sptr [direct assay: PMID 114164]
   (R)-dyspropterin => sapropterin [PMID 114164]
   occurs in: cytosol [GO_REF:0000024]
   part of: tetrahydrobiopterin biosynthetic process [GO_REF:0000024]